EC 2.4.1.46: monogalactosyldiacylglycerol synthase

Reaction catalysed:
- a 1,2-diacyl-sn-glycerol + UDP-alpha-D-galactose = a 1,2-diacyl-3-O-(beta-D-galactosyl)-sn-glycerol + UDP + H(+)
Other names: 1,2-diacylglycerol 3-beta-galactosyltransferase; 1beta-MGDG; MGDG synthase; UDPgalactose:1,2-diacylglycerol 3-beta-D-galactosyltransferase; UDP-galactose:diacylglycerol galactosyltransferase; UDP galactose-1,2-diacylglycerol galactosyltransferase; UDP-galactose-diacylglyceride galactosyltransferase; uridine diphosphogalactose-1,2-diacylglycerol galactosyltransferase
Comments:
- This enzyme adds only one galactosyl group to the diacylglycerol; EC 2.4.1.241 adds a galactosyl group to the product of the above reaction.
- There are three isoforms in Arabidopsis that can be divided into two types, A-type (MGD1) and B-type (MGD2 and MGD3).
- MGD1 is the isoform responsible for the bulk of monogalactosyldiacylglycerol (MGDG) synthesis in Arabidopsis.
Class: Transferases (EC 2.-.-.-) > Glycosyltransferases (EC 2.4.-.-) > Hexosyltransferases (EC 2.4.1.-)
Rhea reactions: a 1,2-diacyl-sn-glycerol + UDP-alpha-D-galactose = a 1,2-diacyl-3-O-(beta-D-galactosyl)-sn-glycerol + UDP + H(+) (RHEA:14945)
Cofactors recorded on its proteins: Zn(2+) (1)

Swiss-Prot proteins (11 in 7 organisms):
- Arabidopsis thaliana (Mouse-ear cress): MGD1 (O81770), MGD2 (O82730), MGD3 (Q9SI93)
- Cucumis sativus (Cucumber): P93115
- Glycine max (Soybean) (Glycine hispida): MGD A (Q9FZL4)
- Nicotiana tabacum (Common tobacco): MGD A (Q9FZL3)
- Oryza sativa subsp. indica (Rice): MGD2 (A2YTP9)
- Oryza sativa subsp. japonica (Rice): MGD1 (Q69QJ7), MGD2 (Q6UTZ2), MGD3 (Q0DWQ1)
- Spinacia oleracea (Spinach): MGD A (Q9SM44)
